# Stx7-Unc13d-Vamp8 complex

Organism: Mus musculus
Source: CORUM
Purification: coimmunoprecipitation
Reference: PMID 26680738

Subunits (3):
- Stx7 (syntaxin 7): Syntaxin-7
- Unc13d (unc-13 homolog D): Protein unc-13 homolog D
- Vamp8 (vesicle-associated membrane protein 8): Vesicle-associated membrane protein 8

Functions: endocytosis; endosome
